NADH to cytochrome bo oxidase electron transfer II

8 reactions in ModelSEED biochemistry, ordered through shared intermediates.

1. dihydronicotinamide adenine dinucleotide-coenzyme Q reductase (rxn08975): NADH + H+ + Ubiquinone-8 => NAD + Ubiquinol-8. EC 1.6.5.2, 1.6.5.3, 1.6.5.9
2. ubiquinol oxidase (rxn12494): O2 [inside] + 4 H+ [inside] + 2 Ubiquinol-8 [inside] => 2 H2O [inside] + 4 H+ [outside] + 2 Ubiquinone-8 [inside]. EC 1.10.3.-
3. dihydronicotinamide adenine dinucleotide-coenzyme Q reductase (rxn20240): NADH + H+ + Ubiquinones <=> NAD + Ubiquinols. EC 1.6.5.-, 1.6.5.3, 1.6.5.9
4. unnamed reaction (rxn44766): O2 [inside] + 5 H+ [inside] + 2 Ubiquinols [inside] <=> 2 H2O [inside] + 5 H+ [outside] + 2 Ubiquinones [inside]
5. dihydronicotinamide adenine dinucleotide-coenzyme Q reductase (rxn36772): NADH + H+ + Ubiquinone-9 => NAD + ubiquinol(9). EC 1.6.5.2, 1.6.5.3
6. ubiquinol oxidase (rxn37452): O2 [inside] + 4 H+ [inside] + 2 ubiquinol(9) [inside] => 2 H2O [inside] + 4 H+ [outside] + 2 Ubiquinone-9 [inside]. EC 1.10.3.-
7. dihydronicotinamide adenine dinucleotide-coenzyme Q reductase (rxn36773): NADH + H+ + Ubidecarenone => NAD + ubiquinol(10). EC 1.6.5.2, 1.6.5.3
8. ubiquinol oxidase (rxn37453): O2 [inside] + 4 H+ [inside] + 2 ubiquinol(10) [inside] => 2 H2O [inside] + 4 H+ [outside] + 2 Ubidecarenone [inside]. EC 1.10.3.-

Classes: Aerobic Respiration; Electron Transfer; ; Generation of Precursor Metabolite and Energy

Contained in: NADH to cytochrome bo oxidase electron transfer I